Data on one enzyme class from the literature (BRENDA)

Zheng, K.; Ngo, P.; Owens, V.; Yang, X.; Mansoorabadi, S. The biosynthetic pathway of coenzyme F430 in methanogenic and methanotrophic Archaea (2016), Science, 354, 339-342.
Organisms: Methanosarcina acetivorans
Natural substrates and products: ATP + Ni-sirohydrochlorin + L-glutamine + H2O -> ADP + phosphate + Ni-sirohydrochlorin a,c-diamide + L-glutamate

Enzyme: EC 6.3.5.12: Ni-sirohydrochlorin a,c-diamide synthase.
MetaCyc pathways: factor 430 biosynthesis
Zheng 2016, Names used: cfbB